MNXR178230: RXN-11961.c

Reaction: 5alpha-cholesta-7,24-dien-3-one (MNXM14956) + H(+) (MNXM1) + NADPH (MNXM738702) = NADP(+) (MNXM5) + 5alpha-cholesta-7,24-dien-3beta-ol (MNXM730468)
Mass and charge balanced.
EC numbers: 1.1.1.-; 1.1.1.270 (3beta-hydroxysteroid 3-dehydrogenase)

The same reaction in each source database:
- MetaCyc RXN-21837: 5alpha-cholesta-7,24-dien-3beta-ol + NADP+ <= 5alpha-cholesta-7,24-dien-3-one + NADPH + H+
- ModelSEED rxn28205 (RXN-11961.c): NADPH + H+ + 5alpha-cholesta-7,24-dien-3-one = NADP + 5alpha-Cholesta-7,24-dien-3beta-ol
